FAM127C: innate immunity interactions
Curated in InnateDB. Organism: Homo sapiens.

ALAS1 interacts with FAM127C (physical association). two hybrid, PMID 25416956